Clopidogrel Action Pathway
Source: PathBank, through Pathway Commons. Organism: Homo sapiens.
Genes (7): CYP1A2, CYP2B6, CYP2C19, CYP2C9, CYP3A4, CYP3A5, PON1
Small molecules (3): 2-oxoclopidogrel; clopidogrel; hydrogen peroxide
Pathway Commons derived these pairs by rule from the database's reactions. Any PMIDs belong to those reactions, and may not test the pair.

Relations between its molecules:
2-oxoclopidogrel is consumed under control of CYP2B6, CYP2C19, CYP2C9, CYP3A4, CYP3A5, PON1.
clopidogrel is consumed under control of CYP1A2 [PMID 19170597, 19812348]; CYP2B6 [PMID 19812348]; CYP2C19 [PMID 17900275, 18532997, 19106084, 19170597, 19812348, 20180610].
clopidogrel is used to produce 2-oxoclopidogrel, hydrogen peroxide.
CYP1A2 controls production of hydrogen peroxide [PMID 25061110]; 2-oxoclopidogrel.
Each of CYP2B6, CYP2C19 controls production of 2-oxoclopidogrel, hydrogen peroxide.